Reaction: Octanoic acid <=> gamma-Coniceine
KEGG reaction R08509

Equation:
Octanoic acid <=> gamma-Coniceine

Compounds:
- Octanoic acid (C06423, C8H16O2)
- gamma-Coniceine (C10138, C8H15N)

Substrate-product pairs:
- Octanoic acid / gamma-Coniceine (RC02218)

Comment:
- multi-step reaction
- incomplete reaction
